Regulon: LldR regulon
Species: Rhodococcus opacus B4
Database: RegPrecise 3
Biological process: Lactate utilization
Effector: L-lactate
Regulator family: GntR/Others
Regulator locus tag: ROP_32710
Regulog: LldR - Nocardiaceae
Regulator type: Transcription factor
Size: 4 genes in 2 operons
Method: comparative genomics reconstruction; positions are relative to the first gene's start codon

Regulated operons:
- lldR. Sites: TGTGGTCTGACCACA at -56 (score 6.2); TGTGGTCAGACCACA at -32 (score 6.2). Genes: lldR (ROP_32710): Lactate-responsive regulator LldR in Actinobacteria, GntR family.
- lldE-lldF-lldG. Sites: TGTGGTCTGACCACA at -62 (score 6.2); TGTGGTCAGACCACA at -38 (score 6.2). Genes: lldE (ROP_32720): L-lactate dehydrogenase, Fe-S oxidoreductase subunit LldE; lldF (ROP_32730): L-lactate dehydrogenase, Iron-sulfur cluster-binding subunit LldF; lldG (ROP_32740): L-lactate dehydrogenase, subunit LldG.
